Canto-Encalada2022-FBA of simultaneous degradation of ammonia and pollutants (BioModels BIOMD0000001061): Butanoate metabolism
Organism: Nitrosomonas europaea
6 reactions and 8 genes.
The model assigns no subsystems; reactions are grouped by the KEGG pathway of their KEGG reaction, so a group may be only a fragment of its pathway.

reaction | equation | compartment | EC | gene rule | PMID
4-aminobutyrate transaminase | 4-Aminobutanoate + 2-Oxoglutarate → L-Glutamate + Succinic semialdehyde | cytosol | 2.6.1.19 | ALW85_RS07530 or ALW85_RS07450 | -
Succinate-semialdehyde dehydrogenase (NAD) | H2O + NAD+ + Succinic semialdehyde → 2 H+ + NADH + Succinate | cytosol | 1.2.1.16, 1.2.1.24 | ALW85_RS10410 | -
Succinate-semialdehyde dehydrogenase (NADP) | H2O + NADP+ + Succinic semialdehyde → 2 H+ + NADPH + Succinate | cytosol | 1.2.1.16, 1.2.1.79 | ALW85_RS10410 | -
Acetolactate synthase | H+ + 2 Pyruvate → (S)-2-Acetolactate + CO2 | cytosol | 2.2.1.6 | ALW85_RS06895 and ALW85_RS06900 | -
Acetyl-CoA C-acetyltransferase | 2 Acetyl-CoA ⇌ CoA + Acetoacetyl-CoA | cytosol | 2.3.1.9 | ALW85_RS11820 or ALW85_RS07980 | -
Acyl-CoA dehydrogenase (butanoyl-CoA) | FAD + Butanoyl-CoA → FADH2 + Crotonoyl-CoA | cytosol | 1.3.3.6, 1.3.8.1, 1.3.8.7, 1.3.99.-, 1.3.99.3 | ALW85_RS08085 | -

Genes: ALW85_RS07530, ALW85_RS07450, ALW85_RS06895, ALW85_RS06900, ALW85_RS10410, ALW85_RS11820, ALW85_RS07980, ALW85_RS08085